Pathway figure: The possible molecular mechanism of amantadine’s antidepressant effects at the level of dopaminergic and glutamatergic transmission
Paper: Possibility of a New Indication for Amantadine in the Treatment of Bipolar Depression—Case Series Study. Marek Krzystanek, et al. Pharmaceuticals (Basel). 2020 Oct;13(10):326. PMC7589301, F1
Candidate Homo sapiens genes, from OCR of the figure and alias matching: DDC, MAOB, BDNF

Caption: A model of the possible molecular mechanism of amantadine’s antidepressant effects at the level of dopaminergic and glutamatergic transmission. Amantadine indirectly increases the dopamine level within the synaptic cleft due to inhibition of the dopamine transporter DAT1 via the blockage of the presynaptic NMDA receptor ion channel. The activation of the presynaptic dopamine receptor D2 may also reduce DAT1 activity in response to the high neurotransmitter level and/or drug binding. D2 is a Gi-coupled receptor, and its excitation causes an inhibition of the adenylyl cyclase (AC) activity, decreased cAMP production, and finally, the silencing of the protein kinase A (PKA)-dependent neuronal signaling pathway. Activation of the σ1 receptor can additionally enhance the synaptic dopamine concentration. The σ1 receptor regulates the activity of several voltage-gated sodium, potassium, and calcium channels, G-protein coupled receptors (GPCRs), and some protein kinases. Receptor activation causes a blockade of Na+ channels (VGSC), while its interaction with K+ (VGKC) and Ca2+ (VGCC) channels may be excitatory or inhibitory. The activation of the σ1 receptor results in the enhancement of both NMDA and dopamine D1 receptors. Amantadine is able to inhibit monoaminoxidase B (MAO-B), but it does support L-DOPA decarboxylase (DCC) activity in the presynaptic neuron. The amantadine-related blockade of NMDA receptor function in the glutamatergic neurons causes an upregulation of BDNF and TrkB expression via Erk, CamK, PI3K, and PLC signalling cascade. Amantadine may also inhibit nitric oxide synthase (nNOS) activity and decrease neuronal NO level. All those neurochemical events are considered to be responsible for the generation of the antidepressant effects of amantadine. L-DOPA decarboxylase (DCC); NMDA receptor (NMDAR); phospholipase C (PLC); tyrosine receptor kinase B (TrkB); extracellular signal-regulated kinases (Erk); brain derived neurotrophic factor (BDNF); phosphoinositide 3-kinase (PI3K); calcium/calmodulin-dependent protein kinase (CamK). Up and down thick arrows indicate direction of changes, thin arrows show the course of biochemical reactions, lines with dots indicate functional connections.
